Glycan: (Gal)2 (GlcNAc)1 (S)2
KEGG glycan G07575

Properties
* Mass: 705.6
* Composition: (Gal)2 (GlcNAc)1 (S)2

Cross-references
* CCSD
* GlyTouCan: G32313GS
* JCGGDB: JCGG-STR013306
